MEScan: a powerful statistical framework for genome-scale mutual exclusivity analysis of cancer mutations
MEScan: a powerful statistical framework for genome-scale mutual exclusivity analysis of cancer mutations. Sisheng Liu, et al. Bioinformatics. 2021 May 1;37(9):1189-1197. PMC8189684, F3

High-confidence mutually exclusive gene sets identified from real data analysis. MEScan was applied to identify high-confidence mutually exclusive gene sets based on (A) TCGA glioblastoma (n=290); (B) TCGA lung squamous cell carcinoma (n=174); (C) TCGA ovarian cancer (n=314); and (D) TCGA pan-cancer datasets (n=3205). One selected high-confidence mutually exclusive gene set from each dataset was presented in this figure. A full list of identified high-confidence gene sets is provided in . Pathway diagrams in the figure were generated by using PathwayMapper ()

Possible Homo sapiens genes, matched automatically to the figure's text: NFE2L2, KEAP1, PTEN, EGFR, PIK3CA, IDH1, CDKN2A, NPM1, SMC1A, MTOR, MDM2, TP53, NF1, BRCA1, CDK12
